probable ATP-dependent RNA helicase DDX4
KEGG ortholog K13982
Symbol: DDX4, VASA
EC: 5.6.2.7

[Functional classification]
  KEGG Orthology (KO) > Brite Hierarchies > Protein families: genetic information processing > Chromosome and associated proteins
  Enzymes > 5. Isomerases > 5.6  Isomerases altering macromolecular conformation > 5.6.2  Enzymes altering nucleic acid conformation > 5.6.2.7  DEAD-box RNA helicase
  Chromosome and associated proteins > Eukaryotic type > Gene silencing > piRNA pathway

[Genes in model organisms]
  Homo sapiens (human): DDX4
  Mus musculus (house mouse): Ddx4
  Drosophila melanogaster (fruit fly): solo, vas
  Caenorhabditis elegans (nematode): glh-3, glh-2, glh-1
  Rattus norvegicus (rat): Ddx4
  Danio rerio (zebrafish): ddx4

[Cross-references]
  GO: 0003724

[References]
  Castrillon DH et al. The human VASA gene is specifically expressed in the germ cell lineage. Proc Natl Acad Sci U S A 97:9585-90 (2000) doi:10.1073/pnas.160274797
  Li HJ et al. Spermatozoal protein profiles in male infertility with asthenozoospermia. Chin Med J (Engl) 123:2879-82 (2010) doi:10.3760/cma.j.issn.0366-6999.2010.20.022
